Organism: Mesomycoplasma hyorhinis (strain HUB-1) (Mycoplasma hyorhinis)

Sub-pathway: pyruvate from D-glyceraldehyde 3-phosphate
Step 4 of 5: Enolase, gene eno (MHR_0469), UniProt P0DXB0, EC 4.2.1.11
  (2R)-2-phosphoglycerate = phosphoenolpyruvate + H2O [RHEA:10164]
  Cofactors: Mg(2+)
  Location: Cytoplasm. Secreted. Cell surface
  Evidence for the pathway: by sequence model

Pathway: glycolysis (carbohydrate degradation) in Mesomycoplasma hyorhinis (strain HUB-1) (Mycoplasma hyorhinis).
